MNXR102366: Phosphatidate phosphatase (n-C18 3)

Reaction: 1,2-Diacyl-sn-glycerol (dioctadec-6-9-12-trienoyl, n-C18 3) (MNXM147345) + phosphate (MNXM9) = 1,2-dioctadec-6-9-12-trienoyl-sn-glycerol 3-phosphate (MNXM147352) + H2O (WATER)
Not balanced or not checked.
Compounds:
- 1,2-Diacyl-sn-glycerol (dioctadec-6-9-12-trienoyl, n-C18 3) (MNXM147345; biggM:12dgr183_6_9_12)
- phosphate (MNXM9; chebi:43474), HO4P, charge -2, SMILES [H]OP(=O)([O-])[O-]
- 1,2-dioctadec-6-9-12-trienoyl-sn-glycerol 3-phosphate (MNXM147352; biggM:pa183_6_9_12)
- H2O (WATER; mnx:WATER), H2O, charge 0, SMILES [H]O[H]

The same reaction in each source database:
- BiGG PAPA183_6_9_12 (Phosphatidate phosphatase (n-C18 3)): Phosphate + 1,2-Diacyl-sn-glycerol (dioctadec-6-9-12-trienoyl, n-C18 3) = H2O H2O + 1,2-dioctadec-6-9-12-trienoyl-sn-glycerol 3-phosphate
